SBML model, repository sybila/biodivine-boolean-models: Signal Transduction in Fibroblasts (part 4 of 4)

Publication: PMID 18250321

This model represents a set of generic, commonly expressed receptor signaling pathways, including EGFR, G-protein-coupled receptor (alpha i, alpha q, alpha 12/13, and alpha s ligands), integrin, and stress pathways.

- Rho [cytosol]: level 1 if S_44 = 1 and not (S_96 = 1) and not (S_101 = 1) or S_96 = 1 and not (S_93 = 1) and not (S_80 = 1) and not (S_106 = 1); otherwise 0
   inputs: Rho [cytosol] (dual effect), RhoGDI [cytosol] (inhibits), p115RhoGEF [cytosol] (activates), p190RhoGAP [cytosol] (inhibits), PKA [cytosol] (inhibits), Graf [cytosol] (inhibits)
   PKA is a negative regulator [1, 11], and we are making it dominant (except when GDI is OFF) because it works through phosphorylation that enhances GDI binding [11, 17, 9]. Graf [6, 14, 4], p190RhoGap [20, 16, 18, 33, 22, 8, 28, 21, 24, 31], and RhoGDI [29, 5, 32, 26, 30, 8, 12] are negative regulators as well. If {p190RhoGap OR Graf are ON} AND Rho is ON, Rho will be OFF because they are both Gaps. If {Graf OR p190RhoGap are ON} AND RhoGDI is ON AND Rho is OFF, Rho will be OFF because Rho GDI will keep Rho in the GDP bound state. In the absence of the negative regulators, RhoGEF will turn Rho
- Gab1 [cytosol]: level 1 if S_97 = 1 and S_91 = 1 and S_33 = 1 and not (S_89 = 1) or S_78 = 1 and S_33 = 1 and not (S_97 = 1) and not (S_89 = 1); otherwise 0
   inputs: PIP3_345 [cytosol] (activates), Gab1 [cytosol] (dual effect), EGFR [cytosol] (activates), Grb2 [cytosol] (activates), SHP2 [cytosol] (inhibits)
   Grb2 is a positive regulator and is necessary for the recruitment of Gab1 to the EGF receptor {[11, 12, 9, 2, 8, 6]. EGFR is a necessery positive regulator of Gab1 {[3, 10, 1, 4, 11, 8]}. PIP3_345 is also a positive regulator on the recruitment level, but only to prolong the activation of Gab1 {[14, 18, 6]}. SHP2 is a dominant negative regulator {[7, 4, 12, 16, 8]}. In summary, if Gab1 is OFF, EGFR AND Grb2 will turn it ON. If Gab1 is ON, EGFR AND PIP3_345 will keep it ON.
- RasGRF_GRP [cytosol]: level 1 if S_8 = 1 and S_57 = 1 or S_70 = 1 and S_57 = 1; otherwise 0
   inputs: CaM [cytosol] (activates), DAG [cytosol] (activates), Cdc42 [cytosol] (activates)
   RasGrf's and RasGrp's have different tissue distributions with differing amounts of information available on each. Therefore this node is a composite generalization of RasGrf's and RasGrp's designed to have a connection between calcium and Ras. Its inputs are CaM, DAG, and Cdc42. Based on the composite data, the logic will be that Cdc42 is a dominant negative regulator when Cdc42 is off [7], DAG OR CaM can activate RasGRF/RasGRP [3, 11].
- MKK3 [cytosol]: level 1 if S_94 = 1 and S_53 = 1 or S_32 = 1 and S_53 = 1 or S_109 = 1 and S_53 = 1 or S_23 = 1 and S_53 = 1 or S_137 = 1 and S_53 = 1 or S_37 = 1 and S_53 = 1 or S_86 = 1 and S_53 = 1 or S_62 = 1 and S_53 = 1 or S_85 = 1 and S_53 = 1 or S_75 = 1 and S_53 = 1; otherwise 0
   inputs: PAK [cytosol] (activates), Mekk4 [cytosol] (activates), Mekk3 [cytosol] (activates), Tpl2 [cytosol] (activates), Mekk2 [cytosol] (activates), MLK2 [cytosol] (activates), MLK1 [cytosol] (activates), TAK1 [cytosol] (activates), ASK1 [cytosol] (activates), MLK3 [cytosol] (activates), TAO_12 [cytosol] (activates)
   TAO_1_2 [12] OR Tpl2 [11, 5] OR TAK1 [6, 9, 3, 11, 2] OR MLK3 [9, 2, 11] OR MLK2 [11] OR MLK1 [11] OR MEKK4 [11, 5, 2] OR MEKK3 [8, 3, 11, 5, 14, 7] OR MEKK2 [11, 5] OR PAK [9, 5] can activate MKK3. ASK1 also activate MKK3 [6, 11, 9, 7, 3, 1, 13, 4, 5] and since ASK1 is required for p38/SAPK activation, ASK1 will be in an AND with the other activators.
- RhoGDI [cytosol]: level 1 if not (S_77 = 1 or S_39 = 1 or S_67 = 1) or not (S_67 = 1 or S_39 = 1 or S_77 = 1); otherwise 0
   inputs: PKC [cytosol] (inhibits), PIP2_45 [cytosol] (inhibits), AA [cytosol] (inhibits)
   PIP2_45 [2, 8, 4, 9, 5, 7], AA [2], or PKC [6] are all negative regulators of RhoGDI. They are in an OR relationship. When PIP2_45, AA and PKC are all OFF, RhoGDI is ON.
- Src [cytosol]: level 1 if S_61 = 1 and S_115 = 1 and not (S_66 = 1 and S_103 = 1) or S_107 = 1 and not (S_66 = 1 and S_103 = 1) or S_116 = 1 and S_115 = 1 and not (S_66 = 1 and S_103 = 1) or S_128 = 1 and S_111 = 1 and not (S_66 = 1 and S_103 = 1) or S_41 = 1 and S_115 = 1 and not (S_66 = 1 and S_103 = 1) or S_48 = 1 and S_111 = 1 and not (S_66 = 1 and S_103 = 1) or S_33 = 1 and not (S_66 = 1 and S_103 = 1); otherwise 0
   inputs: Csk [cytosol] (inhibits), alpha_sR [cytosol] (activates), Gas [cytosol] (activates), PTP1b [cytosol] (activates), Src [cytosol] (activates), Cas [cytosol] (activates), EGFR [cytosol] (activates), B_Arrestin [cytosol] (activates), Gai [cytosol] (activates), Fak [cytosol] (activates), PTPa [cytosol] (activates)
   PTPa is a Src activator when Src is phosphorylated on Tyr527 (i.e. OFF)[15, 50, 60, 1, 23, 45]. Cas [19, 40, 25] and PTP1b [53, 1, 16, 60] and Fak [17, 38, 47, 43, 15, 13, 36, 9, 19, 23, 32, 29, 42, 11, 4, 31] are positive regulators. The activation logic is following: (PTP1b AND Cas) OR (Fak AND PTP1b) [31, 16]. Another way to activate Src is through B_Arrestin [22, 17, 3, 10, 59] AND (alpha-s_R [30, 55, 38, 59] OR Gai [44, 49, 31, 14, 59] OR Gas [31, 49, 19, 59]. Csk is a negative regulator which inactivates Src when Src is ON [6, 48, 31, 43, 7, 21, 19, 14, 27, 38, 12, 28, 58, 15, 56, 29, 59
- IP3R1 [cytosol]: level 1 if S_51 = 1 and not (S_112 = 1 and not (S_136 = 1) and S_104 = 1 or S_104 = 1 and not (S_112 = 1) and not (S_130 = 1) and not (S_80 = 1) and not (S_136 = 1) and S_8 = 1 and S_51 = 1 or S_8 = 1 and S_112 = 1 and S_104 = 1) or S_136 = 1 and S_112 = 1 and not (S_112 = 1 and not (S_136 = 1) and S_104 = 1 or S_8 = 1 and S_112 = 1 and S_104 = 1) or S_80 = 1 and not (S_112 = 1 and not (S_136 = 1) and S_104 = 1 or S_130 = 1 and S_104 = 1 or S_8 = 1 and S_112 = 1 and S_104 = 1); otherwise 0
   inputs: Gbg_i [cytosol] (activates), CaM [cytosol] (dual effect), Ca [cytosol] (dual effect), IP3R1 [cytosol] (dual effect), PP2A [cytosol] (inhibits), PKA [cytosol] (dual effect), IP3 [cytosol] (dual effect)
   IP3R is activated by several pathways. IP3 binding in the presence of Ca activates IP3R [17, 20, 4, 12, 2, 9, 11, 5, 7, 13, 19, 18, 8, 6, 3]. PKC phosphorylates IP3R increasing the affinity of IP3 binding to IP3R, and therefore is not suffucient or required for any activity regulation, and will fall out of the logic [3]. IP3R can be also activated by phosphorylation by PKA [6] OR binding of Gbg_i [10, 14]. The inactivation of IP3R is conducted when Ca AND CAM are present [6, 3]. IP3R can also be inactivated when Ca is present without IP3 [3]. PP2A is a negative regulator that is dominant to PK
- Raf_Rest [cytosol]: level 1 if S_122 = 1 and not (S_133 = 1) and not (S_105 = 1) or S_105 = 1 and not (S_122 = 1) or not (S_133 = 1 or S_105 = 1 or S_122 = 1); otherwise 0
   inputs: Raf [cytosol] (inhibits), Raf_Rest [cytosol] (dual effect), Raf_DeP [cytosol] (dual effect)
   DEFAULT CONTENT
- Graf [cytosol]: level 1 if S_128 = 1 and S_103 = 1; otherwise 0
   inputs: Src [cytosol] (activates), Fak [cytosol] (activates)
   Graf is activated by Fak {[6, 4, 3, 8, 7]}. Fak must be phosphorylated by Src for Graf to be activated so Fak is AND with Src.
- PTPa [cytosol]: level 1 if S_67 = 1; otherwise 0
   inputs: PKC [cytosol] (activates)
   DEFAULT CONTENT
- Palpha_sR [cytosol]: level 1 if S_116 = 1 and S_110 = 1; otherwise 0
   inputs: alpha_sR [cytosol] (activates), GRK [cytosol] (activates)
   DEFAULT CONTENT
- Mekk3 [cytosol]: level 1 if S_83 = 1 and not (S_97 = 1) or S_10 = 1 and not (S_97 = 1) or S_34 = 1 and not (S_97 = 1); otherwise 0
   inputs: Gab1 [cytosol] (inhibits), IL1_TNFR [cytosol] (activates), Rac [cytosol] (activates), Trafs [cytosol] (activates)
   Gab1 is a negative regulator of Mekk3 [8, 6]. We will make it dominant. TNFR [8, 2, 4], Trafs [8, 7, 3], and Rac [8, 1] can all activate Mekk3 independently, so they are all in an OR.
- GRK [cytosol]: level 1 if S_115 = 1 and S_103 = 1 and not (S_46 = 1 or S_64 = 1) or S_51 = 1 and S_39 = 1 and not (S_46 = 1 or S_64 = 1) or S_7 = 1 and S_39 = 1 and not (S_46 = 1 or S_64 = 1) or S_13 = 1 and S_39 = 1 and not (S_46 = 1 or S_64 = 1) or S_1 = 1 and S_39 = 1 and not (S_46 = 1 or S_64 = 1); otherwise 0
   inputs: Gbg_i [cytosol] (activates), Gbg_q [cytosol] (activates), PIP2_45 [cytosol] (activates), Erk [cytosol] (inhibits), Gbg_s [cytosol] (activates), Gbg_1213 [cytosol] (activates), Src [cytosol] (activates), RKIP [cytosol] (inhibits), B_Arrestin [cytosol] (activates)
   We are modeling GRK mostly after GRK2. Erk negatively regulates GRK {[8]}. It will be made dominant. RKIP is also a negative regulator to inhibit GRK2 {[7, 4]} {Gbg_s OR Gbg_i OR Gbg_q OR Gbg_12_13} AND PIP2_45 positively regulate GRK {[2, 3]} B_Arrestin AND Src are positive regulators {[8, 9]}. PKC only enhances, so it is included as an input, but it drops out of the logic {[3]}.
- PTP1b [cytosol]: level 1 if not (S_102 = 1 or S_33 = 1 and S_68 = 1) or not (S_33 = 1 or S_68 = 1 or S_102 = 1); otherwise 0
   inputs: EGFR [cytosol] (inhibits), EGF [extracellular] (activates), Stress [extracellular] (inhibits)
   PTP1b is active unless regulated by EGFR bound to its ligand [1], or stress [2].
- Ca [cytosol]: level 1 if S_104 = 1 and not (S_6 = 1); otherwise 0
   inputs: ExtPump [extracellular] (inhibits), IP3R1 [cytosol] (activates)
   Ca is turned ON when IP3R is ON [12, 14, 2, 7, 1, 5, 8, 3, 4, 9, 13, 10, 6]. Ca is turned OFF by external calcium pump (ExtPmp; [11]). We will make negative regulation by the pump dominant.
- alpha_1213R [cytosol]: level 1 if S_59 = 1 and not (S_115 = 1 and (S_84 = 1 or not (S_84 = 1) and not (S_59 = 1) and not (S_113 = 1))) or S_113 = 1 and not (S_115 = 1 and (S_84 = 1 or not (S_84 = 1) and not (S_59 = 1) and not (S_113 = 1))) or S_84 = 1 and not (S_115 = 1) and not (S_115 = 1 and (S_84 = 1 or not (S_84 = 1) and not (S_59 = 1) and not (S_113 = 1))); otherwise 0
   inputs: Palpha_1213R [cytosol] (dual effect), alpha_1213L [extracellular] (dual effect), B_Arrestin [cytosol] (inhibits), alpha_1213R [cytosol] (dual effect)
   alpha-12_13_R is stimulated by its ligand alpha-12_13. GRK phosphorylates alpha-12_13_R, but this has no effect on its own [13, 4, 5, 6, 12]. When GRK does phosphorylate alpha-12_13_R and B_Arrestin is on, alpha-12_13_R is off [9, 1]. GRK only phosphorylates alpha-12_13_R when alpha-12_13_R is ON [4], so alpha-12_13_R will be an input to itself. The external inputs will not be dominant to the negative regulators (otherwise the negative regulators really have no effect). Note, our GPCRs are separated into two nodes so that more realistic and precise simulation can be conducted. Since the phosph
- Trx [cytosol]: level 1 if S_10 = 1 or S_102 = 1; otherwise 0
   inputs: Stress [extracellular] (activates), Trafs [cytosol] (activates)
   Trx will be called OFF when it is reduced and ON when it is oxidized. It is normally OFF (reduced) and is turned on by Stress (particularly oxidative stress) [1]
- B_Arrestin [cytosol]: level 1 if S_17 = 1 or S_108 = 1 or S_84 = 1 or S_120 = 1; otherwise 0
   inputs: Palpha_1213R [cytosol] (activates), Palpha_qR [cytosol] (activates), Palpha_iR [cytosol] (activates), Palpha_sR [cytosol] (activates)
   B_Arrestin is activated by GPCR's when they are phosphorylated by GRK [4, 3, 1, 2]. Therefore, Palpha-s_R OR Palpha-q_R OR Palpha-i_R OR Palpha-12_13_R need to be ON to activate B_Arrestin (for Palpha-s_R see alpha-s_R...).
- alpha_sR [cytosol]: level 1 if S_73 = 1 and not (S_115 = 1 and (not (S_73 = 1) and not (S_116 = 1) and not (S_108 = 1) or S_108 = 1)) or S_116 = 1 and not (S_115 = 1 and (not (S_73 = 1) and not (S_116 = 1) and not (S_108 = 1) or S_108 = 1)) or S_108 = 1 and not (S_115 = 1) and not (S_115 = 1 and (not (S_73 = 1) and not (S_116 = 1) and not (S_108 = 1) or S_108 = 1)); otherwise 0
   inputs: alpha_sL [extracellular] (dual effect), alpha_sR [cytosol] (dual effect), B_Arrestin [cytosol] (inhibits), Palpha_sR [cytosol] (dual effect)
   alpha-s_R is stimulated by its ligand alpha-s_lig. GRK phosphorylates alpha-s_R, but this has no effect on its own [13, 4, 2, 6, 12]. When GRK does phosphorylate alpha-s_R, B_Arrestin has to be ON in order to turn alpha-s_R OFF [10, 1]. GRK only phosphorylates alpha-s_R when alpha-s_R is ON [4], so alpha-s_R will be an input to itself. The external inputs will not be dominant to the negative regulators (otherwise the negative regulators really have no effect). Note, our GPCRs are separated into two nodes so that more realistic and precise simulation can be conducted. Since the phosphorylation
- Ras [cytosol]: level 1 if S_89 = 1 or S_139 = 1 or S_98 = 1; otherwise 0
   inputs: p120RasGAP [cytosol] (inhibits), Sos [cytosol] (activates), RasGRF_GRP [cytosol] (activates), SHP2 [cytosol] (activates)
   Sos stimulates Ras [18, 54, 53, 9, 12, 40, 49, 25, 51, 6, 41, 21, 16, 50]. RasGRF stimulates Ras [58, 7, 52, 45, 23, 30, 2, 32]. PI3K stimulates Ras [17, 50, 47]. Shp2 stimulates Ras (via p90, which is not in the network) [34, 5, 24]. All of these are OR. p120Gap is a negative regulator [58, 18, 54, 8, 7, 52, 28, 1, 42] and is not dominant to any of the positive regulators.
- ILK [cytosol]: level 1 if S_91 = 1; otherwise 0
   inputs: PIP3_345 [cytosol] (activates)
   ILK activation requires PIP3_345 [12, 2, 4, 13, 6]. It also requires phosphorylation on ser343, but the kinase for that is unknown so that requirement will need to be omitted [6]. With PIP3_345 activation, ILK is ON and can signal to AKT and GSK3 [6]. However, Integrins need to be ON for ILK to signal to alpha and beta Parvin and participate in focal adhesions dynamics [8, 1, 5, 11, 9, 7]. Thus, integrin stimulation of ILK amounts to a second ON state. Since each node can only have one ON state, integrins will be an input (in an AND relation with ILK) to the Parvins to indicate the two forms o
- PIP_4 [cytosol]: level 1 if S_74 = 1 and not (S_119 = 1) and not (S_25 = 1 and S_119 = 1 or S_3 = 1 and S_119 = 1) or S_119 = 1 and not (S_3 = 1) and not (S_25 = 1) and not (S_25 = 1 and S_119 = 1 or S_3 = 1 and S_119 = 1) or S_55 = 1 and not (S_119 = 1) and S_138 = 1 and not (S_25 = 1 and S_119 = 1 or S_3 = 1 and S_119 = 1); otherwise 0
   inputs: PI4K [cytosol] (activates), PI5K [cytosol] (inhibits), PI3K [cytosol] (inhibits), PTEN [cytosol] (activates), PIP2_34 [cytosol] (activates), PIP_4 [cytosol] (dual effect)
   PI3K [22, 26, 25, 30, 29, 15, 17, 32, 13, 4, 24, 11] OR PI5K [25, 10, 5, 6, 31, 7, 24, 8, 9, 3, 21, 14, 19] negatively regulate PIP4 by phosphorylation. PI4K [18, 25, 26, 10, 21, 14, 1, 19] OR (PTEN AND PIP2_34) [12, 29, 23, 20, 16, 24, 1, 16] are positive regulators of PIP4. The positive regulators are dominant to the negative ones when PIP4 is ON . Thus the negative regulators are dominant to the positive ones when PIP4 is OFF.
- Palpha_iR [cytosol]: level 1 if S_90 = 1 and S_110 = 1; otherwise 0
   inputs: GRK [cytosol] (activates), alpha_iR [cytosol] (activates)
   DEFAULT CONTENT
- PLD [cytosol]: level 1 if S_34 = 1 and S_16 = 1 and (S_91 = 1 or S_39 = 1) and not (S_2 = 1) or S_96 = 1 and not (S_2 = 1) and S_16 = 1 and (S_91 = 1 or S_39 = 1) or S_67 = 1 and not (S_2 = 1) and S_16 = 1 and (S_91 = 1 or S_39 = 1) or S_57 = 1 and not (S_2 = 1) and S_16 = 1 and (S_39 = 1 or S_91 = 1) or S_2 = 1 and (S_91 = 1 or S_39 = 1); otherwise 0
   inputs: PIP3_345 [cytosol] (activates), PKC [cytosol] (activates), Rho [cytosol] (activates), PIP2_45 [cytosol] (activates), Cdc42 [cytosol] (activates), ARF [cytosol] (dual effect), Actin [cytosol] (activates), Rac [cytosol] (activates)
   PIP3_345 [6, 44, 27] OR PIP2_45 [25, 3, 27, 10, 13, 31, 14, 6, 38, 44, 22, 37, 18, 19, 34] are required (but not sufficient) for PLD activity. Required co-factors include ARF [43, 12, 3, 9, 13, 38, 39, 37, 21, 15, 7, 1, 25, 27, 31, 28, 42, 41, 19, 23, 34, 4, 44, 22] OR Rac[27, 43, 38, 44, 34, 24] OR Rho [11, 25, 7, 3, 43, 38, 44, 30, 16, 23, 19, 35, 34, 24] OR Cdc42 [34, 24, 43, 44, 33] OR PKC [43, 9, 15, 3, 5, 25, 27, 38, 39, 7, 41, 19, 35, 34, 44] OR {Ral AND ARF} [36, 8, 11, 3, 42, 19, 34, 17, 29]. Actin (when monomeric [OFF]) is a negative regulator [45, 34, 44], but ARF is dominant to it
- Raf_DeP [cytosol]: level 1 if S_130 = 1 and S_105 = 1 and not (S_122 = 1) or S_122 = 1 and not (S_60 = 1); otherwise 0
   inputs: PP2A [cytosol] (activates), Raf_Rest [cytosol] (activates), Raf_Loc [cytosol] (inhibits), Raf_DeP [cytosol] (dual effect)
   DEFAULT CONTENT
- Mek [cytosol]: level 1 if S_94 = 1 and S_133 = 1 and not (S_130 = 1 and S_123 = 1) or S_32 = 1 and not (S_130 = 1 and S_123 = 1) or S_65 = 1 and S_133 = 1 and not (S_130 = 1 and S_123 = 1) or S_137 = 1 and S_32 = 1 and not (S_130 = 1 and S_123 = 1) or S_133 = 1 and S_32 = 1 and not (S_130 = 1 and S_123 = 1) or S_109 = 1 and S_133 = 1 and not (S_130 = 1 and S_123 = 1); otherwise 0
   inputs: Raf [cytosol] (activates), Mek [cytosol] (activates), PAK [cytosol] (activates), Mekk1 [cytosol] (activates), Mekk3 [cytosol] (activates), Tpl2 [cytosol] (activates), PP2A [cytosol] (inhibits), Mekk2 [cytosol] (activates)
   PP2A is a negative regulator of Mek when it is ON [39, 46, 33, 36, 4, 61, 35, 12, 30]. Pak activates Mek [55, 24, 45, 2, 38] and is required, but not sufficient for Mek activity [8, 52, 2], however, reference [] shows that the presence of Pak is required for PDGF stimulation, not EGF. Therefore, PAK is in an AND with the Raf pathway, but the Raf pathway without PAK is sufficient to activate MEK without PAK activity. Raf can activate Mek [16, 65, 64, 20, 7, 9, 53, 47, 49, 26, 6, 14, 28, 51, 37, 63, 43, 24, 34, 41, 11, 56, 17, 57, 27, 42, 5, 25, 58, 2]. Tpl2 can as well [22, 53, 3, 41, 61, 60, 5
- PDE4 [cytosol]: level 1 if S_115 = 1 and not (S_46 = 1) or S_80 = 1 and S_115 = 1; otherwise 0
   inputs: Erk [cytosol] (inhibits), PKA [cytosol] (activates), B_Arrestin [cytosol] (activates)
   Proposed new B_Arrestin turns PDE4 ON if Erk is OFF. PKA AND B_Arrestin are dominant to the negative regulation of Erk. Old B_Arrestin [3, 2] and PKA [2] are positive regulators of PDE4; Erk is a negative regulator [3, 2]. B_Arrestin is required for the recruitment of PDE4 [3] to the GPCR and is therefore necessary for PDE4 activation. PKA is dominant to Erk [2, 3].
- MKK7 [cytosol]: level 1 if S_94 = 1 and S_53 = 1 or S_62 = 1 and S_53 = 1 or S_86 = 1 and S_53 = 1 or S_37 = 1 and S_53 = 1 or S_75 = 1 and S_53 = 1 or S_65 = 1 and S_53 = 1 or S_109 = 1 and S_53 = 1; otherwise 0
   inputs: Mekk4 [cytosol] (activates), Mekk1 [cytosol] (activates), Mekk3 [cytosol] (activates), Mekk2 [cytosol] (activates), MLK2 [cytosol] (activates), MLK1 [cytosol] (activates), ASK1 [cytosol] (activates), MLK3 [cytosol] (activates)
   MEKK1 [3, 9, 4, 7, 2] OR Mekk2 [10] OR Mekk3 [7, 9, 10] OR Mekk4 [7, 9, 2] MLK1 [7] OR MLK2 [7] OR MLK3 [7] can activate MKK7. ASK1 can also activate MKK7 [8, 1, 7, 6, 9], and since ASK1 is required for p38/SAPK activation, ASK1 will be in an AND with the other activators.
- cAMP [cytosol]: level 1 if S_126 = 1 and not (S_124 = 1) or S_9 = 1 and not (S_124 = 1); otherwise 0
   inputs: AC [cytosol] (activates), PDE4 [cytosol] (inhibits), cAMP [cytosol] (activates)
   Activation (creation) of cAMP is through AC [2, 1, 11, 10]. PDE4 is a negative regulator of cAMP, and we are making it dominant based on the strong localization of PDE4 (by B_Arrestin binding) to the site of cAMP production [9, 13, 3].
- Gaq [cytosol]: level 1 if S_40 = 1 and not (S_127 = 1) and not (S_1 = 1) or S_127 = 1 and not (S_92 = 1) and not (S_50 = 1) and S_1 = 1; otherwise 0
   inputs: Gaq [cytosol] (dual effect), Gbg_q [cytosol] (dual effect), PLC_B [cytosol] (inhibits), alpha_qR [cytosol] (activates), RGS [cytosol] (inhibits)
   The activator of Gaq is the GPCR alpha-q_R [14, 1, 4, 13, 12]. Gaq is activated by alpha-q_R when Gaq is OFF AND Gbg_q is OFF [1, 8, 11, 10, 5, 1, 12]. Gbg_q is a GDI for Gaq, which keeps Gaq OFF when it is OFF [8, 11, 10, 13]. Gaq is deactivated by RGS when Gaq is GTP-bound (i.e., ON) [9, 7, 2, 3, 13]. RGS is in an OR with PLCb [6, 3, 15]. We are requiring RGS OR PLC_B to stimulate the GTPase activity of Gaq, so if Gaq is ON and RGS OR PLCb is OFF, Gaq will stay ON even in the absence of alpha-q_R activation (unless there is an initial condition of Gbg_q OFF) otherwise, RGS and PLC_B would si
- Fak [cytosol]: level 1 if S_95 = 1 and S_69 = 1 and not (S_55 = 1 and S_128 = 1) or S_103 = 1 and S_128 = 1 and not (S_55 = 1 and S_128 = 1); otherwise 0
   inputs: Talin [cytosol] (activates), Src [cytosol] (activates), Integrins [cytosol] (activates), PTEN [cytosol] (inhibits), Fak [cytosol] (activates)
   For the model, Fak is defined as ON when it is autophosphorylated and associated with integrins [45, 41, 8, 11, 48, 54, 6, 23, 13, 35, 9, 3, 50, 26, 7, 20, 24, 53, 16, 43, 40, 30, 29, 1, 25, 15, 20]. Since Talin is the protein that recruits and binds Fak to Integrins [42, 14, 20], Talin AND Integrins must be ON for Fak to be ON. (Note that Integrins ON implies the presence of ECM [see Integrins], so ECM is indirectly required for Fak to be ON. When Fak is ON, it attracts Src which phosphorylates Fak on additional sites, allowing downstream signaling [19, 41, 14, 22, 39, 24, 14, 37, 45, 54, 12,
- AND_34 [cytosol]: level 1 if S_48 = 1; otherwise 0
   inputs: Cas [cytosol] (activates)
   AND_3_4 is positively regulated by Cas [2, 3, 4, 5, 1].
- PP2A [cytosol]: level 1 if not (S_33 = 1) or not (S_33 = 1); otherwise 0
   inputs: EGFR [cytosol] (inhibits)
   Src [6] OR EGFR [6, 9, 2] are negative regulators of PP2A. However, PP2A seems to inactivate Src [1], therefore the effect of Src will fall out of the logic. cAMP [9, 7] can activate PP2A, also, PP2A can reactivate itself [6].
- Nck [cytosol]: level 1 if S_33 = 1 or S_48 = 1; otherwise 0
   inputs: EGFR [cytosol] (activates), Cas [cytosol] (activates)
   Cas [5, 2] OR EGFR [4, 1] can activate Nck.
- Arp_23 [cytosol]: level 1 if S_38 = 1; otherwise 0
   inputs: WASP [cytosol] (activates)
   WASP is an activator of Arp_2_3 [4, 10, 9, 5, 15, 12, 14, 1, 8, 7, 3, 16, 2]. When WASP is OFF, Arp_2_3 is OFF. [13]
- Raf [cytosol]: level 1 if S_137 = 1 and not (S_36 = 1) and not (S_46 = 1) and not (S_117 = 1) and S_133 = 1 or S_103 = 1 and S_137 = 1 and S_60 = 1 and S_64 = 1 and not (S_133 = 1) or S_133 = 1 and not (S_36 = 1) and not (S_46 = 1) and not (S_80 = 1) or S_117 = 1 and S_133 = 1; otherwise 0
   inputs: Akt [cytosol] (inhibits), Raf [cytosol] (dual effect), PAK [cytosol] (activates), Erk [cytosol] (inhibits), Raf_Loc [cytosol] (activates), PKA [cytosol] (inhibits), Src [cytosol] (activates), RKIP [cytosol] (activates), Ras [cytosol] (dual effect)
   Erk is a negative regulator that inactivates Raf-1 [82, 31, 67]. Akt [41, 71, 77, 55, 43, 17, 79, 31, 49, 39] and PKA [31, 75, 76, 43, 77, 82, 85, 79, 77, 49, 67] are negatives, they are in an OR. All of the negative regulators generally inactivate Raf when it was already ON unless exeption is stated below. PP2a is necessary to dephosphorylate the inhibitory site on Raf when Raf was OFF [61, 47, 85, 16, 79, 44, 49]. Pak phosphorylates Raf and is required for the integrin-stimulated and anchorage-dependent activation of Raf, but doesn't seem to be sufficient to activate Raf without Src phosphor
- PLC_g [cytosol]: level 1 if S_103 = 1 and S_91 = 1 and S_128 = 1 or S_33 = 1 and S_91 = 1 and not (S_135 = 1 and S_77 = 1 and not (S_103 = 1) and not (S_128 = 1)) or S_128 = 1 and S_103 = 1 and not (S_91 = 1) and not (S_77 = 1) and not (S_33 = 1) and not (S_135 = 1); otherwise 0
   inputs: PIP3_345 [cytosol] (dual effect), AA [cytosol] (dual effect), EGFR [cytosol] (dual effect), Src [cytosol] (dual effect), Fak [cytosol] (dual effect), PA [cytosol] (inhibits)
   PA [17, 23, 3], AA [17, 23], and {Fak [15, 5, 24, 20] AND EGFR [8, 6, 17, 19, 13, 2, 25, 28] AND Src [19, 1, 10, 14, 18, 11, 27]} are positive regulators and in an OR. After EGFR autophosphorylates (i.e., turns ON), Src is recruited and hyperphosphorylates EGFR, creating a second level of activation of the EGFR that allows EGFR to activate PLC_g (as well as Shc and PI3K). Since EGFR can only have one ON state (which in this model is defined as autophosphorylated EGFR, see EGFR), Src will become an input to PLC_g in an AND with EGFR. Finally, PIP3_345 is AND with EGFR AND Src [28].
- PA [cytosol]: level 1 if S_121 = 1; otherwise 0
   inputs: PLD [cytosol] (activates)
   PLD creates/activates PA [19, 7, 5, 4, 8, 13, 14, 12, 15, 1, 9, 17, 2, 22, 16, 18, 20] when PA is OFF. Alternatively, PA can be produced from DAG with the help of DGK [19, 7, 3, 17, 6], however the PA produced frrom DAG is polyPA, which is not the same as monoPA produced by PLD. MonoPA seems to be the one regulating the Rho pathway [7, 11, 10]
- IP3 [cytosol]: level 1 if S_134 = 1 and S_39 = 1 or S_92 = 1 and S_39 = 1; otherwise 0
   inputs: PIP2_45 [cytosol] (activates), PLC_B [cytosol] (activates), PLC_g [cytosol] (activates)
   Either PLC_g OR PLC_B can hydrolyze PIP2_45 to IP3; both are AND to PIP2_45 [5, 16, 7, 12, 9, 24, 23, 18, 1, 22, 11, 8, 14, 19, 3, 20, 17, 2, 21, 6, 4].
- PAK [cytosol]: level 1 if S_103 = 1 and S_137 = 1 and (S_57 = 1 or S_34 = 1) and not (S_111 = 1 or S_80 = 1) or S_57 = 1 and (S_78 = 1 or S_131 = 1 and not (S_36 = 1)) and not (S_80 = 1) or S_34 = 1 and (S_78 = 1 or S_131 = 1 and not (S_36 = 1)) and not (S_80 = 1); otherwise 0
   inputs: Akt [cytosol] (inhibits), PAK [cytosol] (activates), Cdc42 [cytosol] (activates), PTP1b [cytosol] (inhibits), Src [cytosol] (activates), PKA [cytosol] (inhibits), Grb2 [cytosol] (activates), Nck [cytosol] (activates), Rac [cytosol] (activates)
   PKA is a dominant negative regulator of PAK [3, 7, 28, 9, 14, 42]. PTP1b is a negative regulator dominant to Src [20]. Cdc42 [35, 31, 29, 28, 32, 17, 36, 19, 23, 21, 4, 16, 37, 13, 10, 2, 15, 38, 34, 8, 18, 6] OR Rac [35, 31, 4, 28, 17, 36, 19, 16, 37, 13, 32, 11, 10, 23, 2, 38, 34, 8, 33, 1] can activate PAK when PAK is bound to Nck [34, 28, 17, 36, 19, 24, 25] OR Grb2 [28]. Binding to Nck, however, is Akt-dependent. Akt block the activation of PAK via Nck [28, 41]. PAK also seems to be a PDK1 substrate [39, 28], however the PDK1 on PAK activation seems to be T cell and PDGF dependent. [28] T
- PIP2_34 [cytosol]: level 1 if S_74 = 1 and not (S_138 = 1) and S_25 = 1 or S_138 = 1 and not (S_3 = 1) and not (S_55 = 1); otherwise 0
   inputs: PI4K [cytosol] (activates), PI5K [cytosol] (inhibits), PI3K [cytosol] (activates), PIP2_34 [cytosol] (dual effect), PTEN [cytosol] (inhibits)
   PI3K AND PI4K will turn ON PIP2_34 [10, 13, 25, 9, 2, 20, 7, 21, 23, 22, 24, 3, 12, 18]. PTEN OR PI5K can turn OFF PIP2_34 by phosphoylation or dephosphorylation conversions [14, 24, 1, 8, 19, 16, 21, 3, 15]. These negative regulators will only turn PIP2_34 OFF if it was ON.
- Sos [cytosol]: level 1 if S_131 = 1 and S_91 = 1 and S_15 = 1 or S_78 = 1 and S_91 = 1 and not (S_46 = 1); otherwise 0
   inputs: PIP3_345 [cytosol] (activates), PIP2_45 [cytosol] (inhibits), Crk [cytosol] (activates), Erk [cytosol] (inhibits), Grb2 [cytosol] (activates), Nck [cytosol] (activates)
   PIP2_45 is a negative regulator of Sos, because when it binds Sos's PH domain, it keeps it closed and OFF [27] but has no effect in the activation process. When PI3K is active, it makes PIP3_345 which is necessary for Sos activity [3, 9, 27, 14]. However, activation of Sos is not sufficient for biological activity since is is also necessary that Sos be localized to the membrane. Thus, in this model Sos is defined as ON when it is active AND localized. Grb2 can localize Sos [8, 1, 22, 4, 6, 24, 2, 20, 11], as can Nck AND Crk [10]. Therefore, Grb2 OR {Nck AND Crk} activate Sos [10]. Erk breaks u